Automatic matches of the figure's words to Homo sapiens gene names (unchecked): ZFP1, CORT, GLS, CAD, ATM

Caption: Regulatory network generated by triple-gene mutual interaction (TGMI) (A) and sparse partial least squares (SPLS) (B) for Arabidopsis thaliana lignin biosynthesis pathway using the microarray data generated from hypocotyledonous stem tissues. The green nodes represent pathway genes. All other nodes are the top 50 transcription factors that have the highest connectivity to pathway genes regardless of their colors. The light coral nodes represent positive known TFs of lignin biosynthesis pathway while the red edges are to show the connections of a true positive known pathway regulator with pathway genes.
Paper: Identification of biological pathway and process regulators using sparse partial least squares and triple-gene mutual interaction. Junyan Hong, et al. Sci Rep. 2021;11:13174. PMC8222328, F2
Pathway figure: Identification of biological pathway and process regulators using sparse partial least squares and triple-gene mutual interaction
